# Tricitrates (USP)
KEGG drug D06222

Properties
  Component: Sodium citrate, Potassium citrate, Citric acid

Efficacy
  Alkalizer (systemic, urinary), Anti-urolithic (cysteine calculi, uric acid calculi), Buffer (neutralizing)

Cross-references
  PubChem: 47207880
